MNXR121547: N-acetyl-beta-D-glucosaminide beta-(1,3)-galactosyltransferase

Reaction: UDP + a beta-D-galactosyl-(1->3)-N-acetyl-beta-D-glucosaminyl derivative = UDP-alpha-D-galactose + an N-acetyl-beta-D-glucosaminyl derivative
Not balanced or not checked.
Compounds:
- UDP (MNXM1102128; chebi:58223), C9H11N2O12P2, charge -3, SMILES O=C1C=CN([C@@H]2O[C@H](COP(=O)([O-])OP(=O)([O-])[O-])[C@@H](O)[C@H]2O)C(=O)N1
- a beta-D-galactosyl-(1->3)-N-acetyl-beta-D-glucosaminyl derivative (MNXM730683; chebi:133506), C14H24NO11*, charge 0, SMILES [*]O[C@@H]1O[C@H](CO)[C@@H](O)[C@H](O[C@@H]2O[C@H](CO)[C@H](O)[C@H](O)[C@H]2O)[C@H]1NC(C)=O
- UDP-alpha-D-galactose (MNXM1104754; chebi:66914), C15H22N2O17P2, charge -2, SMILES O=C1C=CN([C@@H]2O[C@H](COP(=O)([O-])OP(=O)([O-])O[C@H]3O[C@H](CO)[C@H](O)[C@H](O)[C@H]3O)[C@@H](O)[C@H]2O)C(=O)N1
- an N-acetyl-beta-D-glucosaminyl derivative (MNXM731263; chebi:61631), C8H14NO6*, charge 0, SMILES [*]O[C@@H]1O[C@H](CO)[C@@H](O)[C@H](O)[C@H]1NC(C)=O
EC numbers: 2.4.1.86 (N-acetyl-beta-D-glucosaminide beta-(1,3)-galactosyltransferase)

The same reaction in each source database:
- MetaCyc RXN-18259: UDP-alpha-D-galactose + an N-acetyl-beta-D-glucosaminyl-R => a type 1 histo-blood group antigen precursor disaccharide + UDP + H+
- Rhea 53432: an N-acetyl-beta-D-glucosaminyl derivative + UDP-alpha-D-galactose = a beta-D-galactosyl-(1->3)-N-acetyl-beta-D-glucosaminyl derivative + UDP + H(+)
